MNXR120813: reaction in the MetaNetX namespace

Reaction: S-adenosyl-L-homocysteine + O-methyl-4-O-[2-O-methyl-alpha-L-fucopyranosyl-(1->3)-alpha-L-rhamnopyranosyl-(1->3)-2-O-methyl-alpha-L-rhamnopyranosyl]-hydroxybenzoate + H(+) = S-adenosyl-L-methionine + O-methyl-4-O-[alpha-L-fucopyranosyl-(1->3)-alpha-L-rhamnopyranosyl-(1->3)-2-O-methyl-alpha-L-rhamnopyranosyl]-hydroxybenzoate
Mass and charge balanced.
EC numbers: 2.1.1.M14

The same reaction in each source database:
- MetaCyc RXN-17285: S-adenosyl-L-methionine + O-methyl-4-O-[alpha-L-fucopyranosyl-(1->3)-alpha-L-rhamnopyranosyl-(1->3)-2-O-methyl-alpha-L-rhamnopyranosyl]-hydroxybenzoate => O-methyl-4-O-[2-O-methyl-alpha-L-fucopyranosyl-(1->3)-alpha-L-rhamnopyranosyl-(1->3)-2-O-methyl-alpha-L-rhamnopyranosyl]-hydroxybenzoate + S-adenosyl-L-homocysteine + H+
- ModelSEED rxn42437: S-Adenosyl-L-methionine + O-methyl-4-O-[alpha-L-fucopyranosyl-(1->3)-alpha-L-rhamnopyranosyl-(1->3)-2-O-methyl-alpha-L-rhamnopyranosyl]-hydroxybenzoate = S-Adenosyl-homocysteine + H+ + O-methyl-4-O-[2-O-methyl-alpha-L-fucopyranosyl-(1->3)-alpha-L-rhamnopyranosyl-(1->3)-2-O-methyl-alpha-L-rhamnopyranosyl]-hydroxybenzoate
